EC 2.2.1.6, acetolactate synthase (SABIO-RK enzyme)
Other names: pyruvate:pyruvate acetaldehydetransferase (decarboxylating); alpha-acetohydroxy acid synthetase; alpha-acetohydroxyacid synthase; alpha-acetolactate synthase; alpha-acetolactate synthetase; acetohydroxy acid synthetase; acetohydroxyacid synthase; acetolactate pyruvate-lyase (carboxylating); acetolactic synthetase
Class: Transferases > Transferring aldehyde or ketone residues > Transketolases and Transaldolases

Reactions measured:
- CO2 + (S)-2-Acetolactate <-> 2 Pyruvate
- Thiamine diphosphate + 2-Acetolactate <-> Pyruvate + 2-(alpha-Hydroxyethyl)thiamine diphosphate
- Thiamine diphosphate + (S)-2-Acetolactate <-> Pyruvate + 2-(alpha-Hydroxyethyl)thiamine diphosphate
- 2-(alpha-Hydroxyethyl)thiamine diphosphate + 2-Oxobutyrate <-> Thiamine diphosphate + (S)-2-Aceto-2-hydroxybutanoate
- CO2 + 2-Acetolactate <-> 2 Pyruvate
- CO2 + 2-(alpha-Hydroxyethyl)thiamine diphosphate <-> Pyruvate + Thiamine diphosphate
- Pyruvate + Benzaldehyde <-> CO2 + R-Phenylacetylcarbinol
- Pyruvate + 2-Oxobutyrate <-> CO2 + (S)-2-Aceto-2-hydroxybutanoate